MNXR119908: reaction in the MetaNetX namespace

Reaction: GDP-4-keto-6-deoxy-D-lyxo-heptose = GDP-6-deoxy-4-keto-L-ribo-heptose + 2 H(+)
Mass and charge balanced.
Compounds:
- GDP-4-keto-6-deoxy-D-lyxo-heptose (MNXM1100546; keggC:C17280), C17H25N5O16P2, charge 0, SMILES NC1=NC2=C(N=CN2[C@@H]2O[C@H](COP(=O)(O)OP(=O)(O)O[C@H]3O[C@H](CCO)C(=O)[C@H](O)[C@@H]3O)[C@@H](O)[C@H]2O)C(=O)N1
- GDP-6-deoxy-4-keto-L-ribo-heptose (MNXM1100943; metacycM:CPD-17417), C17H23N5O16P2, charge -2, SMILES NC1=NC2=C(N=CN2[C@@H]2O[C@H](COP(=O)([O-])OP(=O)([O-])O[C@H]3O[C@@H](CCO)C(=O)[C@H](O)[C@@H]3O)[C@@H](O)[C@H]2O)C(=O)N1
- H(+) (MNXM1; mnx:PROTON), H, charge 1, SMILES [H+]
EC numbers: 5.1.3

The same reaction in each source database:
- MetaCyc RXN-16166: GDP-4-dehydro-6-deoxy-alpha-D-lyxo-heptose <=> GDP-6-deoxy-4-keto-L-ribo-heptose
- ModelSEED rxn47005: GDP-4-oxo,6-deoxy-D-lyxo-heptose = GDP-6-deoxy-4-keto-L-ribo-heptose
